Organism: Coccidioides immitis (strain RS) (Valley fever fungus)

Member: Very-long-chain 3-oxoacyl-CoA reductase, gene CIMG_08188, UniProt Q1DNC5, EC 1.1.1.330
  a very-long-chain (3R)-3-hydroxyacyl-CoA + NADP(+) = a very-long-chain 3-oxoacyl-CoA + NADPH + H(+) [RHEA:48680]
  Location: Endoplasmic reticulum membrane; Single-pass membrane protein
  Evidence for the pathway: by similarity

Pathway: fatty acid biosynthesis (lipid metabolism) in Coccidioides immitis (strain RS) (Valley fever fungus).
